A KEGG ortholog group

[Diseases]
* Primary ciliary dyskinesia (H00564)

[Functional classification]
* KEGG Orthology (KO) > Brite Hierarchies > Protein families: signaling and cellular processes > Cilium and associated proteins
* KEGG Orthology (KO) > Brite Hierarchies > Protein families: signaling and cellular processes > Domain-containing proteins not elsewhere classified
* Cilium and associated proteins > Motile cilia and associated proteins > Other motile cilia associated proteins
* Domain-containing proteins not elsewhere classified > Other domain-containing proteins > Others

Name of this ortholog: coiled-coil domain-containing protein 103
KEGG ortholog K23731
Symbol: CCDC103

[Genes in model organisms]
* Homo sapiens (human): DNAAF19
* Mus musculus (house mouse): Dnaaf19
* Drosophila melanogaster (fruit fly): CG13202
* Rattus norvegicus (rat): Dnaaf19
* Danio rerio (zebrafish): dnaaf19

[References]
* Panizzi JR et al. CCDC103 mutations cause primary ciliary dyskinesia by disrupting assembly of ciliary dynein arms. Nat Genet 44:714-9 (2012) doi:10.1038/ng.2277
